Compound: Kurchessine
KEGG compound C10813

Properties
Formula: C25H44N2
Exact mass: 372.3504
Mol weight: 372.63

Classification
Phytochemical compounds > Alkaloids > Alkaloids derived by amination reactions > Steroid alkaloids

Cross-references
CAS: 6869-45-0
PubChem: 12996
ChEBI: 6145
KNApSAcK: C00002254
J-GLOBAL: J15.155F
